Kinetic measurements of one enzymatic reaction
Mus musculus: Sulfotransferases (EC 2.8.2).
  - forward direction; rate law Michaelis-Menten; recombinant; pH 6.8, 37 °C; concentration(O-Desulfated heparin) 0.0005 M, concentration(3'-Phosphoadenylyl sulfate) 0 to 5e-06 M, Km(3'-Phosphoadenylyl sulfate) 2.4e-07 M
  - forward direction; rate law Michaelis-Menten; recombinant; pH 6.8, 37 °C; Km(3'-Phosphoadenylyl sulfate) 3.7e-07 M, concentration(O-Desulfated heparin) 0.0005 M, concentration(3'-Phosphoadenylyl sulfate) 0 to 5e-06 M
  - forward direction; rate law Michaelis-Menten; recombinant; pH 6.8, 37 °C; concentration(3'-Phosphoadenylyl sulfate) 1e-06 M, Km(O-Desulfated heparin) 1e-05 M, concentration(O-Desulfated heparin) 0 to 0.0005 M
  - forward direction; rate law Michaelis-Menten; recombinant; pH 6.8, 37 °C; concentration(O-Desulfated heparin) 0 to 0.0005 M, Km(O-Desulfated heparin) 2e-05 M, concentration(3'-Phosphoadenylyl sulfate) 1e-06 M
Mus musculus: Sulfotransferases (EC 2.8.2), Hs6st1 (Q9QYK5). Source: The occurrence of three isoforms of heparan sulfate 6-O-sulfotransferase having different specificities for hexuronic acid adjacent to the targeted N-sulfoglucosamine (PMID 10644753).
  - forward direction; tissue brain; rate law Michaelis-Menten; recombinant; pH 6.8, 37 °C; concentration(3'-Phosphoadenylyl sulfate) 0 to 5e-06 M, Km(3'-Phosphoadenylyl sulfate) 9.5e-07 M, concentration(O-Desulfated heparin) 0.0005 M

Reaction: 3'-Phosphoadenylyl sulfate + O-Desulfated heparin <-> Adenosine 3',5'-bisphosphate + 6-O-sulfated Heparin (SABIO-RK)